Curated chemical-gene interactions, Comparative Toxicogenomics Database
Organism: Rattus norvegicus

Effects on cell and tissue processes:
- the compound results in increased positive regulation of cell death, in Kidney Cortex, Cells, Cultured (PMID 25446496)

Compound: 4-amino-2,6-dichlorophenol (MeSH C088160)
